# PCDHGC5
Organism: Homo sapiens
Protein name: Protocadherin gamma-C5

Receptors in cell-cell communication lists:
PCDHGC5 (Protocadherin gamma-C5): listed by CellChatDB v2, ConnectomeDB2025; PCDH signalling; cell-cell contact; inferred from the human pair; PMID 35253643, 32694982, 25171406